LPS lipid A biosynthesis in Salmonella typhimurium (strain LT2 / SGSC1412 / ATCC 700720)

Class: Bacterial outer membrane biogenesis

Member: Phosphoethanolamine transferase EptA, gene eptA (STM4293), UniProt P36555, EC 2.7.-.-
  Location: Cell inner membrane; Multi-pass membrane protein
  Function: Catalyzes the addition of a phosphoethanolamine moiety to the lipid A. The phosphoethanolamine modification is required for resistance to polymyxin.
Member: Bifunctional protein GlmU, gene glmU (STM3862), UniProt Q8ZKX0, EC 2.7.7.23, 2.3.1.157
  alpha-D-glucosamine 1-phosphate + acetyl-CoA = N-acetyl-alpha-D-glucosamine 1-phosphate + CoA + H(+) [RHEA:13725]
  N-acetyl-alpha-D-glucosamine 1-phosphate + UTP + H(+) = UDP-N-acetyl-alpha-D-glucosamine + diphosphate [RHEA:13509]
  Cofactors: Mg(2+)
  Location: Cytoplasm
  Function: Catalyzes the last two sequential reactions in the de novo biosynthetic pathway for UDP-N-acetylglucosamine (UDP-GlcNAc). The C-terminal domain catalyzes the transfer of acetyl group from acetyl coenzyme A to glucosamine-1-phosphate (GlcN-1-P) to produce N-acetylglucosamine-1-phosphate (GlcNAc-1-P), which is converted into UDP-GlcNAc by the transfer of uridine 5-monophosphate (from uridine 5-triphosphate), a reaction catalyzed by the N-terminal domain.
  Evidence for the pathway: by sequence model
